Pathway figure: Unraveling the Complex Physiological, Biochemical, and Transcriptomic Responses of Pea Sprouts to Salinity Stress
Paper: Unraveling the Complex Physiological, Biochemical, and Transcriptomic Responses of Pea Sprouts to Salinity Stress. Xiaoyu Xie, et al. Genes (Basel). 2025 Sep;16(9). PMC12469865, F8
Automatic matches of the figure's words to Homo sapiens gene names (unchecked): HK2, BIN2

Caption: Key enriched signaling pathways: (a) Plant hormone signal transduction with 106 DEGs (57 upregulated, 49 downregulated); (b) Mitogen-activated protein kinase (MAPK) signaling pathway with 47 DEGs (30 upregulated, 17 downregulated)
